Fulvestrant
Sus scrofa, Comparative Toxicogenomics Database, MeSH D000077267

Fulvestrant results in decreased expression of mRNA:
- HOXA10 (PMID 21705055)

Interactions in context:
- Fulvestrant inhibits the reaction [Estradiol results in increased expression of HOXA10 mRNA] (PMID 21705055)
- Fulvestrant inhibits the reaction [Estradiol results in increased phosphorylation of NOS3 protein] (PMID 17618301)
- Fulvestrant inhibits the reaction [Raloxifene Hydrochloride results in increased phosphorylation of NOS3 protein] (PMID 17618301)
- Fulvestrant inhibits the reaction [Estradiol results in increased expression of PTGS2 mRNA] (PMID 21705055)
